A drug group

Class:
- Antineoplastic
- DG02018  Antimetabolite
- DG01958  Nucleic acid derivative, antineoplastic

Name of this drug group: Mercaptopurine
KEGG drug group DG00683

Members:
- D04931  Mercaptopurine (INN)
- D00161  Mercaptopurine (USP); Mercaptopurine hydrate (JP19)  <JP/US>

Comment:
- ATC code: L01BB02
